MCTP1 (Homo sapiens): relations recorded in Comparative Toxicogenomics Database
Pathway Commons computed the links between genes from records about chemicals. Many just mean that two genes share a chemical or a treatment in the cited papers.

MCTP1 has its expression controlled by INS [PMID 28628672]; NOG [PMID 27188386].
MCTP1 has its state changed by AQP7 [PMID 11972053, 32406909]; AQP9 [PMID 11972053, 19341753, 32406909]; AS3MT [PMID 28537708, 32406909]; CTSL [PMID 23968587, 32406909]; GSTO1 [PMID 16930657, 32406909]; PNP [PMID 12928150, 19248796, 32406909]; SLCO1B1 [PMID 16479312, 32406909].
MCTP1 is affected by 17beta-estradiol [PMID 23019147]; 2,2',5,5'-tetrachlorobiphenyl [PMID 36804509]; 2,3,7,8-tetrachlorodibenzodioxine [PMID 26159488, 33387578]; 2-palmitoylglycerol [PMID 37199045]; 3,4-dichloroaniline [PMID 24172598]; 3-isobutyl-1-methyl-7H-xanthine [PMID 28628672]; 4,4'-sulfonyldiphenol [PMID 31601247]; Aflatoxin B2 alpha [PMID 30157460]; Arsenic Trioxide [PMID 15894607]; BKM120 [PMID 36139627]; FR900359 [PMID 37730182]; FREE Fe [PMID 20368581]; Iron [PMID 20368581]; N(alpha)-methyl-L-tryptophan [PMID 31054353]; O-methyleugenol [PMID 32234424]; aflatoxin B1 [PMID 27153756, 32234424]; aldehyde [PMID 25014914]; all-trans-retinoic acid [PMID 15894607, 21934132]; aristolochic acid A [PMID 33212167]; arsenite(3-) [PMID 32406909]; benzo[a]pyrene [PMID 20064835, 22316170, 27901495, 30157460]; bis(2-ethylhexyl) phthalate [PMID 31163220]; bisphenol A [PMID 28628672]; butanal [PMID 26079696]; carbamazepine [PMID 25979313].
MCTP1 is affected by cisplatin [PMID 27392435]; coumarin [PMID 35688186]; crocidolite asbestos [PMID 18687144, 25351596]; dexamethasone [PMID 28628672]; diuron [PMID 24172598]; dorsomorphin [PMID 27188386]; ethyl methanesulfonate [PMID 23649840]; ethylparaben [PMID 37690743]; formaldehyde [PMID 23649840, 27664576]; hydroquinone [PMID 31256213]; indometacin [PMID 28628672]; mercury dibromide [PMID 26272509, 27188386]; methyl methanesulfonate [PMID 23649840]; methylmercury chloride [PMID 28001369]; ozone [PMID 35430440]; p-chloromercuribenzoic acid [PMID 26272509, 27188386]; pentanal [PMID 26079696]; perfluorooctane-1-sulfonic acid [PMID 32588087]; phenylmercury acetate [PMID 26272509, 27188386]; poly(ethylene glycol) [PMID 24888373]; propanal [PMID 26079696]; raloxifene hydrochloride [PMID 19429434]; silicon dioxide [PMID 25351596, 25895662]; sodium dodecyl sulfate [PMID 31734321]; sotorasib [PMID 36139627].
MCTP1 is affected by sulforaphane [PMID 26833863, 31838189]; temozolomide [PMID 31758290]; testosterone [PMID 33359661]; trametinib [PMID 36139627]; trichostatin A [PMID 24935251, 27188386]; tungsten molecular entity [PMID 28666766]; urethane [PMID 28818685]; valproic acid [PMID 23179753, 25192806, 25979313, 28001369, 29154799]; vorinostat [PMID 27188386].
MCTP1 is in a complex with G3BP1.